Organism: Homo sapiens

Steps (the source gives no order):

Step 1: Defective IDUA does not hydrolyse Heparan sulfate chain(1)
Failed reaction: it does not take place, and no products form. Normal inputs: H2O + Heparan sulfate chain(1)
Compartment: lysosomal lumen
Defective catalyst: IDUA mutants, lacking its normal L-iduronidase activity (EC 3.2.1.76)
Absence of alpha-L-iduronidase (IDUA, MIM:252800), the enzyme responsible for the removal of non-reducing terminal alpha-L-iduronide (Lido) residues during the lysosomal degradation of heparan sulphate (HS) and dermatan sulfate (DS) is the cause of MPS I disorders (MIM:607014). The nonsense mutations, W402X and Q70X and the rarer P553R account for approximately 50% of all MPS I alleles in patients with predominantly European origins (Scott et al. 1992, Bunge et al. 1994, Scott et al. 1992b). There are, however, considerable differences in the frequency of these mutations in patients from Norway and Finland when compared with other Eurpoean countries. In Scandinavia, W402X and Q70X account for 17% and 62% of the MPSI alleles, respectively, while in the other European countries W402X is about 2.5 times more frequent (48%) than Q70X (19%).
Where:
  Heparan sulfate chain(1) = beta-D-IdoA-(1->4)-alpha-D-GlcNS6S-(1->4)-beta-D-IdoA2S-(1->4)-alpha-D-GlcNS3S-(1->4)-beta-D-GlcA-(1->3)-beta-D-Gal-(1->3)-beta-D-Gal-(1->4)-beta-D-Xyl(8-)
  IDUA mutants = any of IDUA P553R, IDUA Q70*, IDUA W402*
PMID: 7951228, 1301196, 1301941

Step 2: Defective IDUA does not hydrolyse Heparan sulfate chain(6)
Failed reaction: it does not take place, and no products form. Normal inputs: H2O + IdoA-GlcNS3S- group
Compartment: lysosomal lumen
Defective catalyst: IDUA mutants, lacking its normal L-iduronidase activity (EC 3.2.1.76)
Absence of alpha-L-iduronidase (IDUA, MIM:252800), the enzyme responsible for the removal of non-reducing terminal alpha-L-iduronide (Lido) residues during the lysosomal degradation of heparan sulphate (HS) and dermatan sulfate (DS) is the cause of MPS I disorders (MIM:607014). The nonsense mutations, W402X and Q70X and the rarer P553R account for approximately 50% of all MPS I alleles in patients with predominantly European origins (Scott et al. 1992, Bunge et al. 1994, Scott et al. 1992b). There are, however, considerable differences in the frequency of these mutations in patients from Norway and Finland when compared with other Eurpoean countries. In Scandinavia, W402X and Q70X account for 17% and 62% of the MPSI alleles, respectively, while in the other European countries W402X is about 2.5 times more frequent (48%) than Q70X (19%).
Where:
  IdoA-GlcNS3S- group = beta-D-IdoA-(1->4)-alpha-D-GlcNS3S-(1->4)-beta-D-GlcA-(1->3)-beta-D-Gal-(1->3)-beta-D-Gal-(1->4)-beta-D-Xyl-yl group
PMID: 7951228, 1301196, 1301941

Genes (1): IDUA

These steps make up the pathway: MPS I - Hurler syndrome (HS-GAG degradation)
Reactome R-HSA-2206302

Parent pathway: Mucopolysaccharidoses

Mucopolysaccharidosis type I (MPS I, Hurler syndrome, Hurler's disease, gargoylism, Scheie, Hirler-Scheie syndrome; MIM:607014, 607015 and 607016) is an autosomal recessive genetic disorder where there is a deficiency of alpha-L iduronidase (IDUA, MIM:252800), a glycosidase that removes non-reducing terminal alpha-L-iduronide residues during the lysosomal degradation of the glycosaminoglycans heparan sulphate and dermatan sulphate (McKusick 1959). In 1992, Scott and colleagues were able to clone and purify the gene that encodes this enzyme, IDUA, demonstrating that it spans approximately 19 kb and contains 14 exons (Scott et al. 1992).
Hurler syndrome is named after a German paediatrician Gertrud Hurler (1919, no reference available). The result is build up of heparan sulfate and dermatan sulfate in the body and increased urinary excretion of these GAGs. Symptoms and signs include hepatosplenomegaly, dwarfism, unique facial features, corneal clouding, retinopathy, progressive mental retardation appears during childhood and early death can occur due to organ damage (Campos & Monaga 2012). MPS I is divided into three subtypes, ranging from severe to mild phenotypes; Mucopolysaccharidosis type IH (MPSIH, Hurler syndrome, MIM:607014), mucopolysaccharidosis type IH/S (MPSIH/S, HurlerScheie syndrome, MIM: 607015) and mucopolysaccharidosis type IS (MPSIS, Scheie syndrome, MIM: 607016) respectively (McKusick 1972).
PMID: 13629198, 1505961, 4112371, 22527994